1-Methyl-4-phenylpyridinium (part 3 of 10)
Homo sapiens, Comparative Toxicogenomics Database, MeSH D015655

- 1-(4-(6-bromobenzo(1,3)dioxol-5-yl)-3a,4,5,9b-tetrahydro-3H-cyclopenta(c)quinolin-8-yl)ethanone inhibits the reaction [1-Methyl-4-phenylpyridinium results in decreased expression of GDNF protein] (PMID 27796870)
- 3,9-bis((ethylthio)methyl)-K-252a inhibits the reaction [[GDNF protein co-treated with Cyclic AMP] results in increased susceptibility to 1-Methyl-4-phenylpyridinium] (PMID 19647008)
- 4-(6-bromo-1,3-benzodioxol-5-yl)-3a,4,5,9b-3H-cyclopenta(c)quinoline inhibits the reaction [puerarin inhibits the reaction [1-Methyl-4-phenylpyridinium results in decreased expression of GDNF protein]] (PMID 27796870)
- echinacoside inhibits the reaction [1-Methyl-4-phenylpyridinium results in decreased expression of GDNF] (PMID 27432061)
- [GDNF protein co-treated with Cyclic AMP] results in increased susceptibility to 1-Methyl-4-phenylpyridinium (PMID 19647008)
- Mazindol inhibits the reaction [[GDNF protein co-treated with Cyclic AMP] results in increased susceptibility to 1-Methyl-4-phenylpyridinium] (PMID 19647008)
- puerarin inhibits the reaction [1-Methyl-4-phenylpyridinium results in decreased expression of GDNF protein] (PMID 27796870)
- vanoxerine inhibits the reaction [[GDNF protein co-treated with Cyclic AMP] results in increased susceptibility to 1-Methyl-4-phenylpyridinium] (PMID 19647008)
- U 0126 affects the reaction [1-Methyl-4-phenylpyridinium affects the expression of GOSR2 mRNA] (PMID 12710931)
- MIR1277 inhibits the reaction [1-Methyl-4-phenylpyridinium results in decreased expression of GPX1 protein] (PMID 33069733)
- MIR1277 promotes the reaction [NEAT1 protein promotes the reaction [1-Methyl-4-phenylpyridinium results in decreased expression of GPX1 protein]] (PMID 33069733)
- MIR29A inhibits the reaction [1-Methyl-4-phenylpyridinium results in decreased expression of GPX1 protein] (PMID 36174668)
- NEAT1 protein promotes the reaction [1-Methyl-4-phenylpyridinium results in decreased expression of GPX1 protein] (PMID 33069733)
- GRP protein inhibits the reaction [SNCA protein results in increased susceptibility to 1-Methyl-4-phenylpyridinium] (PMID 15888489)
- 1-Methyl-4-phenylpyridinium results in decreased phosphorylation of and results in increased activity of GSK3B protein (PMID 30965670)
- 2-(4-morpholinyl)-8-phenyl-4H-1-benzopyran-4-one inhibits the reaction [IGF1 protein promotes the reaction [1-Methyl-4-phenylpyridinium results in increased phosphorylation of GSK3B protein]] (PMID 20064577)
- IGF1 protein promotes the reaction [1-Methyl-4-phenylpyridinium results in increased phosphorylation of GSK3B protein] (PMID 20064577)
- U 0126 affects the reaction [1-Methyl-4-phenylpyridinium affects the expression of GSTA1 mRNA] (PMID 12710931)
- U 0126 affects the reaction [1-Methyl-4-phenylpyridinium affects the expression of GSTM1 mRNA] (PMID 12710931)
- 1-Methyl-4-phenylpyridinium inhibits the reaction [Oxygen deficiency results in increased expression of HIF1A protein] (PMID 12062197)
- SIRT1 protein affects the reaction [1-Methyl-4-phenylpyridinium results in increased expression of HIF1A mRNA] (PMID 26768367)
- atractylenolide I inhibits the reaction [1-Methyl-4-phenylpyridinium results in decreased expression of HMOX1 mRNA] (PMID 28481321)
- atractylenolide I inhibits the reaction [1-Methyl-4-phenylpyridinium results in decreased expression of HMOX1 protein] (PMID 28481321)
- garcinol inhibits the reaction [1-Methyl-4-phenylpyridinium results in decreased expression of HMOX1 protein] (PMID 36629037)
- HMOX1 protein inhibits the reaction [1-Methyl-4-phenylpyridinium results in decreased abundance of Dopamine] (PMID 18799798)
- HMOX1 protein inhibits the reaction [1-Methyl-4-phenylpyridinium results in increased expression of IL1B protein] (PMID 18799798)
- HMOX1 protein inhibits the reaction [1-Methyl-4-phenylpyridinium results in increased expression of TNF protein] (PMID 18799798)
- HMOX1 protein results in decreased susceptibility to 1-Methyl-4-phenylpyridinium (PMID 18799798)
- NFE2L2 protein promotes the reaction [tideglusib inhibits the reaction [1-Methyl-4-phenylpyridinium results in decreased expression of HMOX1 mRNA]] (PMID 30965670)
- PINK1 protein affects the reaction [1-Methyl-4-phenylpyridinium results in increased expression of HMOX1 mRNA] (PMID 21366594)
- PINK1 protein affects the reaction [1-Methyl-4-phenylpyridinium results in increased expression of HMOX1 protein] (PMID 21366594)
- Pioglitazone inhibits the reaction [1-Methyl-4-phenylpyridinium results in decreased expression of HMOX1 mRNA] (PMID 30965670)
- Pioglitazone inhibits the reaction [1-Methyl-4-phenylpyridinium results in increased expression of HMOX1 mRNA] (PMID 30965670)
- tideglusib inhibits the reaction [1-Methyl-4-phenylpyridinium results in decreased expression of HMOX1 mRNA] (PMID 30965670)
- tideglusib inhibits the reaction [1-Methyl-4-phenylpyridinium results in increased expression of HMOX1 mRNA] (PMID 30965670)
- HOTAIR affects the reaction [1-Methyl-4-phenylpyridinium results in decreased expression of MIR326 mRNA] (PMID 32968928)
- HOTAIR affects the reaction [1-Methyl-4-phenylpyridinium results in increased expression of IL1B mRNA] (PMID 32968928)
- HOTAIR affects the reaction [1-Methyl-4-phenylpyridinium results in increased expression of IL6 mRNA] (PMID 32968928)
- HOTAIR affects the reaction [1-Methyl-4-phenylpyridinium results in increased expression of IL6 protein] (PMID 32968928)
- HOTAIR affects the reaction [1-Methyl-4-phenylpyridinium results in increased expression of NLRP3 mRNA] (PMID 32968928)
- HOTAIR affects the reaction [1-Methyl-4-phenylpyridinium results in increased expression of NLRP3 protein] (PMID 32968928)
- HOTAIR affects the reaction [1-Methyl-4-phenylpyridinium results in increased expression of PYCARD mRNA] (PMID 32968928)
- HOTAIR affects the reaction [1-Methyl-4-phenylpyridinium results in increased expression of PYCARD protein] (PMID 32968928)
- HOTAIR affects the reaction [1-Methyl-4-phenylpyridinium results in increased secretion of and results in increased cleavage of IL1B protein] (PMID 32968928)
- HOTAIR affects the reaction [MIR326 affects the reaction [1-Methyl-4-phenylpyridinium results in increased expression of IL1B mRNA]] (PMID 32968928)
- HOTAIR affects the reaction [MIR326 affects the reaction [1-Methyl-4-phenylpyridinium results in increased expression of IL6 mRNA]] (PMID 32968928)
- HOTAIR affects the reaction [MIR326 affects the reaction [1-Methyl-4-phenylpyridinium results in increased expression of IL6 protein]] (PMID 32968928)
- HOTAIR affects the reaction [MIR326 affects the reaction [1-Methyl-4-phenylpyridinium results in increased expression of NLRP3 protein]] (PMID 32968928)
- HOTAIR affects the reaction [MIR326 affects the reaction [1-Methyl-4-phenylpyridinium results in increased expression of PYCARD protein]] (PMID 32968928)
- HOTAIR affects the reaction [MIR326 affects the reaction [1-Methyl-4-phenylpyridinium results in increased secretion of and results in increased cleavage of IL1B protein]] (PMID 32968928)
- sphingosine 1-phosphate inhibits the reaction [1-Methyl-4-phenylpyridinium results in increased expression of HRK mRNA] (PMID 24399507)
- U 0126 affects the reaction [1-Methyl-4-phenylpyridinium affects the expression of HSP90B1 mRNA] (PMID 12710931)
- chikusetsusaponin V inhibits the reaction [1-Methyl-4-phenylpyridinium results in increased expression of HSPA5 protein] (PMID 25073091)
- TXN protein inhibits the reaction [1-Methyl-4-phenylpyridinium results in increased expression of HSPA5 protein] (PMID 24140863)
- U 0126 affects the reaction [1-Methyl-4-phenylpyridinium affects the expression of HSPA9 mRNA] (PMID 12710931)
- U 0126 affects the reaction [1-Methyl-4-phenylpyridinium affects the expression of HSPE1 mRNA] (PMID 12710931)
- 2-(2-amino-3-methoxyphenyl)-4H-1-benzopyran-4-one inhibits the reaction [IGF1 protein promotes the reaction [1-Methyl-4-phenylpyridinium results in increased phosphorylation of MAPK1 protein]] (PMID 20064577)
- 2-(2-amino-3-methoxyphenyl)-4H-1-benzopyran-4-one inhibits the reaction [IGF1 protein promotes the reaction [1-Methyl-4-phenylpyridinium results in increased phosphorylation of MAPK3 protein]] (PMID 20064577)
- 2-(4-morpholinyl)-8-phenyl-4H-1-benzopyran-4-one inhibits the reaction [IGF1 protein results in decreased susceptibility to 1-Methyl-4-phenylpyridinium] (PMID 20064577)
- IGF1 protein inhibits the reaction [SNCA protein results in increased susceptibility to 1-Methyl-4-phenylpyridinium] (PMID 15888489)
- IGF1 protein promotes the reaction [1-Methyl-4-phenylpyridinium results in increased phosphorylation of MAPK1 protein] (PMID 20064577)
- IGF1 protein promotes the reaction [1-Methyl-4-phenylpyridinium results in increased phosphorylation of MAPK3 protein] (PMID 20064577)
- IGF1 protein results in decreased susceptibility to 1-Methyl-4-phenylpyridinium (PMID 20064577)
- INS protein inhibits the reaction [1-Methyl-4-phenylpyridinium results in decreased expression of IGF1R protein] (PMID 26364587)
- 2-(4-morpholinyl)-8-phenyl-4H-1-benzopyran-4-one affects the reaction [1-Methyl-4-phenylpyridinium affects the expression of IGFBP3 mRNA] (PMID 12710931)
- U 0126 affects the reaction [1-Methyl-4-phenylpyridinium affects the expression of IGFBP3 mRNA] (PMID 12710931)
- 1-Methyl-4-phenylpyridinium results in increased cleavage of and results in increased secretion of IL1B protein (PMID 32968928)
- 1-Methyl-4-phenylpyridinium results in increased expression of and results in increased secretion of IL1B protein (PMID 31228597)
- genkwanin inhibits the reaction [1-Methyl-4-phenylpyridinium results in increased expression of IL1B mRNA] (PMID 34481870)
- genkwanin inhibits the reaction [1-Methyl-4-phenylpyridinium results in increased secretion of IL1B protein] (PMID 34481870)
- KDM7A-DT inhibits the reaction [1-Methyl-4-phenylpyridinium results in increased secretion of IL1B protein] (PMID 34773593)
- KPNA4 protein inhibits the reaction [MIR671 mRNA inhibits the reaction [1-Methyl-4-phenylpyridinium results in increased secretion of IL1B protein]] (PMID 36515797)
- MIR1277 inhibits the reaction [1-Methyl-4-phenylpyridinium results in increased secretion of IL1B protein] (PMID 33069733)
- MIR1277 promotes the reaction [NEAT1 protein promotes the reaction [1-Methyl-4-phenylpyridinium results in increased secretion of IL1B protein]] (PMID 33069733)
- MIR134 affects the reaction [1-Methyl-4-phenylpyridinium results in increased secretion of IL1B protein] (PMID 34773593)
- MIR134 inhibits the reaction [KDM7A-DT inhibits the reaction [1-Methyl-4-phenylpyridinium results in increased secretion of IL1B protein]] (PMID 34773593)
- MIR135B mRNA inhibits the reaction [1-Methyl-4-phenylpyridinium results in increased secretion of IL1B protein] (PMID 28484287)
- MIR212 mRNA inhibits the reaction [1-Methyl-4-phenylpyridinium results in increased secretion of IL1B protein] (PMID 29611404)
- MIR214 inhibits the reaction [1-Methyl-4-phenylpyridinium results in increased secretion of IL1B protein] (PMID 35481549)
- MIR326 affects the reaction [1-Methyl-4-phenylpyridinium results in increased expression of IL1B mRNA] (PMID 32968928)
- MIR326 affects the reaction [1-Methyl-4-phenylpyridinium results in increased secretion of and results in increased cleavage of IL1B protein] (PMID 32968928)
- MIR671 affects the reaction [UCA1 affects the reaction [1-Methyl-4-phenylpyridinium results in increased secretion of IL1B protein]] (PMID 36515797)
- MIR671 mRNA inhibits the reaction [1-Methyl-4-phenylpyridinium results in increased secretion of IL1B protein] (PMID 36515797)
- NEAT1 affects the reaction [1-Methyl-4-phenylpyridinium results in increased expression of IL1B protein] (PMID 34508910)
- NEAT1 mRNA promotes the reaction [1-Methyl-4-phenylpyridinium results in increased expression of and results in increased secretion of IL1B protein] (PMID 31228597)
- NEAT1 mRNA promotes the reaction [1-Methyl-4-phenylpyridinium results in increased expression of IL1B mRNA] (PMID 31228597)
- NEAT1 protein promotes the reaction [1-Methyl-4-phenylpyridinium results in increased secretion of IL1B protein] (PMID 33069733)
- Nitroprusside inhibits the reaction [MIR135B mRNA inhibits the reaction [1-Methyl-4-phenylpyridinium results in increased secretion of IL1B protein]] (PMID 28484287)
- PIK3R3 protein affects the reaction [MIR134 affects the reaction [1-Methyl-4-phenylpyridinium results in increased secretion of IL1B protein]] (PMID 34773593)
- SNHG12 inhibits the reaction [1-Methyl-4-phenylpyridinium results in increased secretion of IL1B protein] (PMID 34783303)
- SOS1-IT1 affects the reaction [1-Methyl-4-phenylpyridinium results in increased expression of IL1B protein] (PMID 35279586)
- STAT3 protein promotes the reaction [1-Methyl-4-phenylpyridinium results in increased expression of IL1B protein] (PMID 28958159)
- TLR4 protein inhibits the reaction [genkwanin inhibits the reaction [1-Methyl-4-phenylpyridinium results in increased secretion of IL1B protein]] (PMID 34481870)
- UCA1 affects the reaction [1-Methyl-4-phenylpyridinium results in increased secretion of IL1B protein] (PMID 36515797)
- 1-Methyl-4-phenylpyridinium inhibits the reaction [Oxygen deficiency results in increased expression of IL6 protein] (PMID 11950692)
- 1-Methyl-4-phenylpyridinium results in increased expression of and results in increased secretion of IL6 protein (PMID 31228597)
- Berberine inhibits the reaction [1-Methyl-4-phenylpyridinium results in increased expression of IL6 protein] (PMID 34427876)
- genkwanin inhibits the reaction [1-Methyl-4-phenylpyridinium results in increased expression of IL6 mRNA] (PMID 34481870)
- genkwanin inhibits the reaction [1-Methyl-4-phenylpyridinium results in increased secretion of IL6 protein] (PMID 34481870)
- IL6 protein results in decreased susceptibility to 1-Methyl-4-phenylpyridinium (PMID 14737019)
- KDM7A-DT inhibits the reaction [1-Methyl-4-phenylpyridinium results in increased secretion of IL6 protein] (PMID 34773593)
- KPNA4 protein inhibits the reaction [Berberine inhibits the reaction [1-Methyl-4-phenylpyridinium results in increased expression of IL6 protein]] (PMID 34427876)
- KPNA4 protein inhibits the reaction [MIR671 mRNA inhibits the reaction [1-Methyl-4-phenylpyridinium results in increased secretion of IL6 protein]] (PMID 36515797)
- LINC00943 inhibits the reaction [Berberine inhibits the reaction [1-Methyl-4-phenylpyridinium results in increased expression of IL6 protein]] (PMID 34427876)
- MIR1277 inhibits the reaction [1-Methyl-4-phenylpyridinium results in increased secretion of IL6 protein] (PMID 33069733)
- MIR1277 promotes the reaction [NEAT1 protein promotes the reaction [1-Methyl-4-phenylpyridinium results in increased secretion of IL6 protein]] (PMID 33069733)
- MIR134 affects the reaction [1-Methyl-4-phenylpyridinium results in increased secretion of IL6 protein] (PMID 34773593)
- MIR134 inhibits the reaction [KDM7A-DT inhibits the reaction [1-Methyl-4-phenylpyridinium results in increased secretion of IL6 protein]] (PMID 34773593)
- MIR142 affects the reaction [Berberine inhibits the reaction [1-Methyl-4-phenylpyridinium results in increased expression of IL6 protein]] (PMID 34427876)
- MIR214 inhibits the reaction [1-Methyl-4-phenylpyridinium results in increased secretion of IL6 protein] (PMID 35481549)
- MIR29A inhibits the reaction [1-Methyl-4-phenylpyridinium results in increased expression of IL6 protein] (PMID 36174668)
- MIR326 affects the reaction [1-Methyl-4-phenylpyridinium results in increased expression of IL6 mRNA] (PMID 32968928)
- MIR326 affects the reaction [1-Methyl-4-phenylpyridinium results in increased expression of IL6 protein] (PMID 32968928)
- MIR671 affects the reaction [UCA1 affects the reaction [1-Methyl-4-phenylpyridinium results in increased secretion of IL6 protein]] (PMID 36515797)
- MIR671 mRNA inhibits the reaction [1-Methyl-4-phenylpyridinium results in increased secretion of IL6 protein] (PMID 36515797)
- NEAT1 affects the reaction [1-Methyl-4-phenylpyridinium results in increased expression of IL6 protein] (PMID 34508910)
- NEAT1 mRNA promotes the reaction [1-Methyl-4-phenylpyridinium results in increased expression of and results in increased secretion of IL6 protein] (PMID 31228597)
- NEAT1 mRNA promotes the reaction [1-Methyl-4-phenylpyridinium results in increased expression of IL6 mRNA] (PMID 31228597)
- NEAT1 protein promotes the reaction [1-Methyl-4-phenylpyridinium results in increased secretion of IL6 protein] (PMID 33069733)
- PIK3R3 protein affects the reaction [MIR134 affects the reaction [1-Methyl-4-phenylpyridinium results in increased secretion of IL6 protein]] (PMID 34773593)
- SOS1-IT1 affects the reaction [1-Methyl-4-phenylpyridinium results in increased expression of IL6 protein] (PMID 35279586)
- TLR4 protein inhibits the reaction [genkwanin inhibits the reaction [1-Methyl-4-phenylpyridinium results in increased secretion of IL6 protein]] (PMID 34481870)
- UCA1 affects the reaction [1-Methyl-4-phenylpyridinium results in increased secretion of IL6 protein] (PMID 36515797)
- INS protein inhibits the reaction [1-Methyl-4-phenylpyridinium results in decreased expression of INSR protein] (PMID 26364587)
- INS protein inhibits the reaction [1-Methyl-4-phenylpyridinium results in decreased expression of IRS1 protein] (PMID 26364587)
- INS protein inhibits the reaction [1-Methyl-4-phenylpyridinium results in decreased expression of IRS2 protein] (PMID 26364587)
- INS protein inhibits the reaction [1-Methyl-4-phenylpyridinium results in decreased expression of TH mRNA] (PMID 26364587)
- INS protein inhibits the reaction [1-Methyl-4-phenylpyridinium results in decreased expression of TH protein] (PMID 26364587)
- INS protein inhibits the reaction [1-Methyl-4-phenylpyridinium results in increased expression of NOS2 protein] (PMID 26364587)
- INS protein inhibits the reaction [1-Methyl-4-phenylpyridinium results in increased phosphorylation of MAPK1 protein] (PMID 26364587)
- INS protein inhibits the reaction [1-Methyl-4-phenylpyridinium results in increased phosphorylation of MAPK3 protein] (PMID 26364587)
- MIR29A inhibits the reaction [1-Methyl-4-phenylpyridinium results in increased phosphorylation of IRF3 protein] (PMID 36174668)
- KLF4 protein affects the reaction [1-Methyl-4-phenylpyridinium affects the expression of JAG1 protein] (PMID 29611404)
- KLF4 protein affects the reaction [MIR212 mRNA affects the reaction [1-Methyl-4-phenylpyridinium affects the expression of JAG1 protein]] (PMID 29611404)
- MIR212 mRNA affects the reaction [1-Methyl-4-phenylpyridinium affects the expression of JAG1 protein] (PMID 29611404)
- 8-phenyl-6a,7,8,9,9a,10-hexahydro-6H-isoindolo(5,6-g)quinoxaline-7,9-dione inhibits the reaction [1-Methyl-4-phenylpyridinium results in increased phosphorylation of JUN protein] (PMID 20946892)
- Selegiline inhibits the reaction [1-Methyl-4-phenylpyridinium results in increased expression of JUN mRNA] (PMID 14724376)
- KCNJ6 protein promotes the reaction [SNCA protein results in increased susceptibility to 1-Methyl-4-phenylpyridinium] (PMID 15888489)
- U 0126 affects the reaction [1-Methyl-4-phenylpyridinium affects the expression of KDELR1 mRNA] (PMID 12710931)
- KDM7A-DT inhibits the reaction [1-Methyl-4-phenylpyridinium results in decreased expression of PCNA protein] (PMID 34773593)
- KDM7A-DT inhibits the reaction [1-Methyl-4-phenylpyridinium results in increased expression of MIR134 mRNA] (PMID 34773593)
- KDM7A-DT inhibits the reaction [1-Methyl-4-phenylpyridinium results in increased secretion of TNF protein] (PMID 34773593)
- MIR134 inhibits the reaction [KDM7A-DT inhibits the reaction [1-Methyl-4-phenylpyridinium results in decreased expression of PCNA protein]] (PMID 34773593)
- MIR134 inhibits the reaction [KDM7A-DT inhibits the reaction [1-Methyl-4-phenylpyridinium results in increased expression of MIR134 mRNA]] (PMID 34773593)
- MIR134 inhibits the reaction [KDM7A-DT inhibits the reaction [1-Methyl-4-phenylpyridinium results in increased secretion of TNF protein]] (PMID 34773593)
- KLF4 protein affects the reaction [1-Methyl-4-phenylpyridinium affects the expression of NOTCH1 protein] (PMID 29611404)
- KLF4 protein affects the reaction [MIR212 mRNA affects the reaction [1-Methyl-4-phenylpyridinium affects the expression of NOTCH1 protein]] (PMID 29611404)
- Berberine inhibits the reaction [1-Methyl-4-phenylpyridinium results in increased expression of KPNA4 protein] (PMID 34427876)
- KPNA4 protein inhibits the reaction [Berberine inhibits the reaction [1-Methyl-4-phenylpyridinium results in increased expression of KPNA4 protein]] (PMID 34427876)
- KPNA4 protein inhibits the reaction [Berberine inhibits the reaction [1-Methyl-4-phenylpyridinium results in increased expression of TNF protein]] (PMID 34427876)
- KPNA4 protein inhibits the reaction [Berberine inhibits the reaction [1-Methyl-4-phenylpyridinium results in increased phosphorylation of NFKBIA protein]] (PMID 34427876)
- KPNA4 protein inhibits the reaction [Berberine inhibits the reaction [1-Methyl-4-phenylpyridinium results in increased phosphorylation of RELA protein]] (PMID 34427876)
- KPNA4 protein inhibits the reaction [LINC00943 affects the reaction [1-Methyl-4-phenylpyridinium results in increased phosphorylation of NFKBIA protein]] (PMID 34427876)
- KPNA4 protein inhibits the reaction [LINC00943 affects the reaction [1-Methyl-4-phenylpyridinium results in increased phosphorylation of RELA protein]] (PMID 34427876)
- KPNA4 protein inhibits the reaction [MIR671 mRNA inhibits the reaction [1-Methyl-4-phenylpyridinium results in increased expression of KPNA4 protein]] (PMID 36515797)
- KPNA4 protein inhibits the reaction [MIR671 mRNA inhibits the reaction [1-Methyl-4-phenylpyridinium results in increased secretion of TNF protein]] (PMID 36515797)
- LINC00943 inhibits the reaction [Berberine inhibits the reaction [1-Methyl-4-phenylpyridinium results in increased expression of KPNA4 protein]] (PMID 34427876)
- MIR142 affects the reaction [Berberine inhibits the reaction [1-Methyl-4-phenylpyridinium results in increased expression of KPNA4 protein]] (PMID 34427876)
- MIR142 inhibits the reaction [1-Methyl-4-phenylpyridinium results in increased expression of KPNA4 protein] (PMID 34427876)
- MIR671 mRNA inhibits the reaction [1-Methyl-4-phenylpyridinium results in increased expression of KPNA4 protein] (PMID 36515797)
- U 0126 affects the reaction [1-Methyl-4-phenylpyridinium affects the expression of LAMC1 mRNA] (PMID 12710931)
- 1-Methyl-4-phenylpyridinium promotes the reaction [LRRK2 gene mutant form results in increased expression of LAMP2 protein] (PMID 25017139)
- MIR1277 inhibits the reaction [1-Methyl-4-phenylpyridinium results in increased secretion of LDHA protein] (PMID 33069733)
- MIR1277 promotes the reaction [NEAT1 protein promotes the reaction [1-Methyl-4-phenylpyridinium results in increased secretion of LDHA protein]] (PMID 33069733)
- NEAT1 protein promotes the reaction [1-Methyl-4-phenylpyridinium results in increased secretion of LDHA protein] (PMID 33069733)
- LEP protein promotes the reaction [1-Methyl-4-phenylpyridinium results in increased expression of SLC25A14 mRNA] (PMID 19763737)
- U 0126 affects the reaction [1-Methyl-4-phenylpyridinium affects the expression of LIMK1 mRNA] (PMID 12710931)
- Berberine inhibits the reaction [1-Methyl-4-phenylpyridinium results in increased expression of LINC00943 mRNA] (PMID 34427876)
- LINC00943 affects the reaction [1-Methyl-4-phenylpyridinium results in increased phosphorylation of NFKBIA protein] (PMID 34427876)
- LINC00943 affects the reaction [1-Methyl-4-phenylpyridinium results in increased phosphorylation of RELA protein] (PMID 34427876)
- LINC00943 inhibits the reaction [Berberine inhibits the reaction [1-Methyl-4-phenylpyridinium results in increased expression of TNF protein]] (PMID 34427876)
- MIR142 affects the reaction [LINC00943 affects the reaction [1-Methyl-4-phenylpyridinium results in increased phosphorylation of NFKBIA protein]] (PMID 34427876)
- MIR142 affects the reaction [LINC00943 affects the reaction [1-Methyl-4-phenylpyridinium results in increased phosphorylation of RELA protein]] (PMID 34427876)
- 2-(4-morpholinyl)-8-phenyl-4H-1-benzopyran-4-one affects the reaction [1-Methyl-4-phenylpyridinium affects the expression of LIPA mRNA] (PMID 12710931)
- U 0126 affects the reaction [1-Methyl-4-phenylpyridinium affects the expression of LIPA mRNA] (PMID 12710931)
- U 0126 affects the reaction [1-Methyl-4-phenylpyridinium affects the expression of LMAN1 mRNA] (PMID 12710931)
- 3-methyladenine inhibits the reaction [LRRK2 gene mutant form results in increased susceptibility to 1-Methyl-4-phenylpyridinium] (PMID 25017139)
- LRRK2 gene mutant form results in increased susceptibility to 1-Methyl-4-phenylpyridinium (PMID 25017139)
- LRRK2 protein mutant form results in increased susceptibility to 1-Methyl-4-phenylpyridinium (PMID 26930193)
- MIR599 mRNA inhibits the reaction [1-Methyl-4-phenylpyridinium results in increased expression of LRRK2 mRNA] (PMID 30720180)
- MIR599 mRNA inhibits the reaction [1-Methyl-4-phenylpyridinium results in increased expression of LRRK2 protein] (PMID 30720180)
- TNFAIP6 protein inhibits the reaction [1-Methyl-4-phenylpyridinium results in increased expression of LRRK2 protein] (PMID 35773961)
- U 0126 affects the reaction [1-Methyl-4-phenylpyridinium affects the expression of LUM mRNA] (PMID 12710931)
- 2-(4-morpholinyl)-8-phenyl-4H-1-benzopyran-4-one affects the reaction [1-Methyl-4-phenylpyridinium affects the expression of M6PR mRNA] (PMID 12710931)
- 1-Methyl-4-phenylpyridinium results in increased expression of and results in increased lipidation of MAP1LC3B protein (PMID 36174668)
- 1-Methyl-4-phenylpyridinium results in increased lipidation of and results in increased localization of MAP1LC3B protein (PMID 36078115)
- Chloroquine promotes the reaction [1-Methyl-4-phenylpyridinium results in increased lipidation of and results in increased localization of MAP1LC3B protein] (PMID 36078115)
- garcinol inhibits the reaction [1-Methyl-4-phenylpyridinium results in decreased expression of MAP1LC3B protein] (PMID 36629037)
- MIR29A inhibits the reaction [1-Methyl-4-phenylpyridinium results in increased expression of and results in increased lipidation of MAP1LC3B protein] (PMID 36174668)
- 2-(4-morpholinyl)-8-phenyl-4H-1-benzopyran-4-one affects the reaction [1-Methyl-4-phenylpyridinium affects the expression of MAP2K3 mRNA] (PMID 12710931)
- 1-methylpropyl-2-imidazolyl disulfide inhibits the reaction [schisanhenol inhibits the reaction [1-Methyl-4-phenylpyridinium results in increased expression of MAP3K5 protein]] (PMID 34732784)
- 8-phenyl-6a,7,8,9,9a,10-hexahydro-6H-isoindolo(5,6-g)quinoxaline-7,9-dione inhibits the reaction [1-Methyl-4-phenylpyridinium results in increased phosphorylation of MAP3K5 protein] (PMID 20946892)
- geranylgeranylacetone inhibits the reaction [1-Methyl-4-phenylpyridinium results in increased expression of MAP3K5 protein] (PMID 34732784)
- schisanhenol inhibits the reaction [1-Methyl-4-phenylpyridinium results in increased expression of MAP3K5 protein] (PMID 34732784)
- 1,3-bis(4-hydroxyphenyl)-4-methyl-5-(4-(2-piperidinylethoxy)phenol)-1H-pyrazole inhibits the reaction [luteolin-7-glucoside inhibits the reaction [1-Methyl-4-phenylpyridinium results in decreased phosphorylation of MAPK1 protein]] (PMID 31381935)
- 2-(2-amino-3-methoxyphenyl)-4H-1-benzopyran-4-one inhibits the reaction [1-Methyl-4-phenylpyridinium results in increased phosphorylation of MAPK1 protein] (PMID 26364587)
- 2-(4-morpholinyl)-8-phenyl-4H-1-benzopyran-4-one inhibits the reaction [amentoflavone inhibits the reaction [1-Methyl-4-phenylpyridinium results in decreased phosphorylation of MAPK1 protein]] (PMID 28185818)
- 4-(2-phenyl-5,7-bis(trifluoromethyl)pyrazolo(1,5-a)pyrimidin-3-yl)phenol inhibits the reaction [luteolin-7-glucoside inhibits the reaction [1-Methyl-4-phenylpyridinium results in decreased phosphorylation of MAPK1 protein]] (PMID 31381935)
- amentoflavone inhibits the reaction [1-Methyl-4-phenylpyridinium results in decreased phosphorylation of MAPK1 protein] (PMID 28185818)
